Source: MetaCyc pathway diagram

Processes:
1. a 5,10-methylenetetrahydrofolate + 3-methyl-2-oxobutanoate + H2O <=> a tetrahydrofolate + 2-dehydropantoate
   catalysed by: KPHMT [mitochondrion]; PanB (needs or is activated by Mg2+) (inhibited by D-valine, (R)-pantothenate, pyruvate, isovalerate, formaldehyde, 3-methyl-2-butanone, tetrahydropteroyl mono-L-glutamate, coenzyme A, val, (R)-pantoate); 3-methyl-2-oxobutanoate hydroxymethyltransferase
2. NADPH + H+ + 2-dehydropantoate => (R)-pantoate + NADP+
   catalysed by: IlvC; PanG
3. asp + H+ => CO2 + β-alanine
   catalysed by: MfnA; b0131 (PanD α cleavage product, PanD β cleavage product) (inhibited by sodium tetrahydridoborate, hydrazine, hydroxylamine, D-cycloserine, D-serine)
4. ATP + β-alanine + (R)-pantoate => diphosphate + (R)-pantothenate + H+ + AMP
   catalysed by: PanC (needs or is activated by Mg2+, K+) (inhibited by 3,3-dimethyl-2-oxobutyric acid 5-(6-aminopurin-9-yl)-3,4-dihydroxytetrahydrofuran-2-ylmethyl ester); PtS; pantoate:β-alanine ligase (needs or is activated by palmitate) (inhibited by (R)-pantoate); pantoate β-alanine ligase
5. ATP + (R)-pantothenate => ADP + H+ + (R)-4'-phosphopantothenate
   catalysed by: pantothenate kinase; hPanK4; hPanK; CoaA (needs or is activated by Mg2+) (inhibited by coenzyme A, N5-Pan, N7-Pan); pantothenate kinase 1; hPANK2; hPanK3
6. CTP + (R)-4'-phosphopantothenate + cys => diphosphate + H+ + (R)-4'-phosphopantothenoyl-L-cysteine + CMP
   catalysed by: Dfp (needs or is activated by Mg2+) (inhibited by (R)-4'-phosphopantothenate)
7. (R)-4'-phosphopantothenoyl-L-cysteine + H+ => 4'-phosphopantetheine + CO2
   catalysed by: Dfp; phosphopantothenoylcysteine decarboxylase; phosphopantothenoylcysteine decarboxylase (phosphopantothenoylcysteine decarboxylase subunit, phosphopantothenoylcysteine decarboxylase subunit, phosphopantothenoylcysteine decarboxylase subunit); CoaC
8. H+ + ATP + 4'-phosphopantetheine => diphosphate + 3'-dephospho-CoA
   catalysed by: CoaD (needs or is activated by Mg2+) (inhibited by coenzyme A); pantetheine-phosphate adenylyltransferase; DPCK; 4'-phosphopantetheine adenylyltransferase
9. 3'-dephospho-CoA + ATP => H+ + ADP + coenzyme A
   catalysed by: DPCK; dephospho-CoA kinase; CoaE

The pathway described above is: superpathway of coenzyme A biosynthesis I (bacteria)

Identifier: PANTOSYN-PWY
